EC 1.8.4.11: peptide-methionine (S)-S-oxide reductase (BRENDA) (part 3 of 12)

Natural substrates and products (continued):
- dabsyl-L-methionine (S)-sulfoxide + thioredoxin -> dabsyl-L-methionine + thioredoxin disulfide + H2O; Nicotiana tabacum [Liu 2013]
- Hsp21 L-methionine S-oxide + dithiothreitol; comment, then products: chloroplast-localized small heat shock protein, repair function for heat shock protein Hsp21 by restoring the structure, which is crucial for cellular resistance to oxidative stress, the enzyme can protect the chaperone-like activity of Hsp21 Hsp21 L-methionine + dithiothreitol S-oxide; Arabidopsis thaliana [Gustavsson 2002]
- L-methionine (R,S)-sulfoxide + thioredoxin -> L-methionine + thioredoxin disulfide (the enzyme protects cells against oxidative damage and plays a role in age-related misfunctions); Haemophilus influenzae, Neisseria gonorrhoeae, Neisseria meningitidis, Streptococcus pneumoniae, Helicobacter pylori, Streptococcus gordonii [Weissbach 2005]
- L-methionine (S)-sulfoxide + 2 dithiothreitol -> L-methionine + dithiothreitol disulfide + H2O; Saccharomyces cerevisiae, Saccharomyces cerevisiae BY4741 [Kwak 2010]
- L-methionine (S)-sulfoxide + dithiothreitol -> ? (the myristoylated enzyme form reduces methionine sulfoxide in protein much faster than the nonmyristoylated form); Mus musculus [Lim 2012]
- L-methionine (S)-sulfoxide + thioredoxin -> L-methionine + thioredoxin disulfide + H2O; Streptococcus pneumoniae, Mycobacterium tuberculosis, Mus musculus, Homo sapiens, Saccharomyces cerevisiae, Mycobacterium tuberculosis H37Rv, Solanum lycopersicum [Weissbach 2002, Taylor 2003, Salmon 2009, Pascual 2009, Kwak 2012, Dokainish 2013, Jia 2011, Dai 2012]
- L-methionine (S)-sulfoxide + thioredoxin -> L-methionine + thioredoxin disulfide + H2O (FMsr is absolutely specific for the S-isomer of free methionine sulfoxide, no activity with protein bound methionine sulfoxide); Escherichia coli [Moskovitz 2000]
- L-methionine (S)-sulfoxide + thioredoxin -> L-methionine + thioredoxin disulfide + H2O (MsrA is specific for the S-form); Staphylococcus aureus, Mus musculus, Escherichia coli, Homo sapiens, Sus scrofa, Saccharomyces cerevisiae, Arabidopsis thaliana, Mycoplasma genitalium, Sinorhizobium meliloti, Bacillus subtilis, Mycolicibacterium smegmatis, Neisseria gonorrhoeae, Neisseria meningitidis, Mycobacterium tuberculosis, Helicobacter pylori, Dickeya chrysanthemi, Vibrio cholerae serotype O1, Aggregatibacter actinomycetemcomitans, Drosophila melanogaster, Rattus norvegicus [Moskovitz 2005a, Ezraty 2005, Petropoulos 2005]
- L-methionine (S)-sulfoxide + thioredoxin -> L-methionine + thioredoxin disulfide + H2O (MsrA is specific for the S-form of the substrate); Saccharomyces cerevisiae [Stadtman 2002]
- L-methionine (S)-sulfoxide + thioredoxin -> L-methionine + thioredoxin disulfide + H2O (MsrA is specific for the S-form, active on free and protein-bound methionine, the latter is bound more efficiently); Bacillus subtilis, Escherichia coli, Xanthomonas campestris [Boschi-Muller 2005]
- L-methionine (S)-sulfoxide + thioredoxin -> L-methionine + thioredoxin disulfide + H2O (MsrA is specific for the S-form, enzyme variants with specificities for either free or protein-bound methionine); Saccharomyces cerevisiae, Bos taurus [Weissbach 2005]
- L-methionine (S)-sulfoxide + thioredoxin -> L-methionine + thioredoxin disulfide + H2O (MsrA is specific for the S-form, free and protein-bound methionine); Drosophila melanogaster, Dickeya chrysanthemi [Weissbach 2005]
- L-methionine (S)-sulfoxide + thioredoxin -> L-methionine + thioredoxin disulfide + H2O (MsrA is specific for the S-form, there exist enzyme variants with specificities for either free or protein-bound methionine); Mus musculus, Homo sapiens [Weissbach 2005]
- L-methionine (S)-sulfoxide + thioredoxin -> L-methionine + thioredoxin disulfide + H2O (MsrA is specific for the S-isomer); Saccharomyces cerevisiae [Moskovitz 2000]
- L-methionine (S)-sulfoxide + thioredoxin -> L-methionine + thioredoxin disulfide + H2O (MsrA specifically reduces the S-form of methionine sulfoxide); Saccharomyces cerevisiae, Saccharomyces cerevisiae BY4741 [Koc 2004]
- L-methionine (S)-sulfoxide + thioredoxin -> L-methionine + thioredoxin disulfide + H2O (MsrAs are specific for the (S)-form of the substrate); Staphylococcus aureus [Singh 2003]
- L-methionine (S)-sulfoxide + thioredoxin -> L-methionine + thioredoxin disulfide + H2O (enzyme is involved in repairing of oxidized methionine residues in proteins); Escherichia coli [Grimaud 2001]
- L-methionine (S)-sulfoxide + thioredoxin -> L-methionine + thioredoxin disulfide + H2O (important antioxidant enzyme and colonization factor in the gastric pathogen, a methionine repair enzyme responsible for stress resistance); Helicobacter pylori [Alamuri 2004]
- L-methionine (S)-sulfoxide + thioredoxin -> L-methionine + thioredoxin disulfide + H2O (membrane-bound enzyme form Mem-R,S-Msr, enzyme form MsrA is specific for the S-form, MsrA enzyme form variants with specificities for either free or protein-bound methionine); Escherichia coli [Weissbach 2005]
- L-methionine (S)-sulfoxide + thioredoxin -> L-methionine + thioredoxin disulfide + H2O (oxidation of protein-bound methionine results in loss of protein function, but can be reversed by the enzyme activity reducing methionine sulfoxide); Homo sapiens [Kantorow 2004]
- L-methionine (S)-sulfoxide + thioredoxin -> L-methionine + thioredoxin disulfide + H2O (substrates are several peptides and proteins, overview); Escherichia coli [Weissbach 2002]
- L-methionine (S)-sulfoxide + thioredoxin <=> L-methionine + thioredoxin disulfide + H2O (the enzyme is specific for the S epimer of methionine sulfoxide); Homo sapiens [Lim 2011]
- L-methionine-(S)-S-oxide + thioredoxin -> L-methionine + thioredoxin disulfide + H2O; Staphylococcus aureus, Mus musculus, Escherichia coli, Sus scrofa, Saccharomyces cerevisiae, Arabidopsis thaliana [Moskovitz 2005b]
- L-methionine-(S)-S-oxide + thioredoxin -> L-methionine + thioredoxin disulfide + H2O (stereospecific reduction); Mus musculus [Moskovitz 2001]
- L-methionine-(S)-S-oxide + thioredoxin -> L-methionine + thioredoxin disulfide + H2O (substrates are HIV-2, which is inactivated by oxidation of its methionine residues M76 and M95, the potassium channel of the brain, the inhibitor IkappaB-alpha, or calmodulin, overview); Homo sapiens [Moskovitz 2005b]
- peptide-L-methionine (S)-S-oxide + thioredoxin -> peptide-L-methionine + thioredoxin disulfide + H2O (MsrA suppresses dopaminergic cell death and protein aggregation induced by the complex I inhibitor rotenone or mutant alpha-synuclein, but not by the proteasome inhibitor MG132. MsrA protects against Parkinson's disease-related stresses primarily via methionine sulfoxide repair rather than by scavenging reactive oxygen species); Bos taurus [Liu 2008]
- peptide-L-methionine-(S)-S-oxide + thioredoxin -> peptide-L-methionine + thioredoxin disulfide + H2O; Escherichia coli, Neisseria gonorrhoeae, Streptococcus pneumoniae, Neisseria gonorrhoeae MS11A, Streptococcus pneumoniae R6x, Staphylococcus aureus, Mus musculus, Homo sapiens, Sus scrofa, Saccharomyces cerevisiae [Wizemann 1996, Moskovitz 2005b, Moskovitz 1998]
- peptide-L-methionine-(S)-S-oxide + thioredoxin -> peptide-L-methionine + thioredoxin disulfide + H2O (MsrA and MsrB significantly contribute to the protection of Campylobacter jejuni against oxidative and nitrosative stress); Campylobacter jejuni, Campylobacter jejuni NCTC 11168 [Atack 2008]
- peptide-L-methionine-(S)-S-oxide + thioredoxin -> peptide-L-methionine + thioredoxin disulfide + H2O (MsrA is involved in regulation of protein function and in elimination of reactive oxygen species via reversible methionine formation besides protein repair in human skin); Homo sapiens [Schallreuter 2006]
- peptide-L-methionine-(S)-S-oxide + thioredoxin -> peptide-L-methionine + thioredoxin disulfide + H2O (MsrA is involved in repair of oxidized proteins); Mus musculus [Kim 2005]
- peptide-L-methionine-(S)-S-oxide + thioredoxin -> peptide-L-methionine + thioredoxin disulfide + H2O (MsrA is involved in the antioxidant defense); Escherichia coli [Tete-Favier 2000]
- peptide-L-methionine-(S)-S-oxide + thioredoxin -> peptide-L-methionine + thioredoxin disulfide + H2O (MsrA regulation, overview); Saccharomyces cerevisiae, Saccharomyces cerevisiae BY4743 [Hanbauer 2006]
- peptide-L-methionine-(S)-S-oxide + thioredoxin -> peptide-L-methionine + thioredoxin disulfide + H2O (hormonal regulation of MsrA is implicated in conferring protection against oxidative stress in the Drosophila. Cells that are able to express MsrA were twice as resistant to H2O2 in comparison with cells that are not able to express this gene); Drosophila melanogaster [Roesijadi 2007]
- peptide-L-methionine-(S)-S-oxide + thioredoxin -> peptide-L-methionine + thioredoxin disulfide + H2O (physiological role, overview); Xanthomonas campestris [Vattanaviboon 2005]
- peptide-L-methionine-(S)-S-oxide + thioredoxin -> peptide-L-methionine + thioredoxin disulfide + H2O (stereospecific reduction); Mus musculus, Escherichia coli, Mycobacterium tuberculosis, Aggregatibacter actinomycetemcomitans, Arabidopsis thaliana, Bos taurus [Moskovitz 2001, St.John 2001, Mintz 2002, Romero 2006, Yermolaieva 2004]
- peptide-L-methionine-(S)-S-oxide + thioredoxin -> peptide-L-methionine + thioredoxin disulfide + H2O (stereospecific reduction of protein-bound methionine (S)-sulfoxide residues, the enzyme is involved in oxidized protein repair); Dickeya chrysanthemi [El Hassouni 1999]
- peptide-L-methionine-(S)-S-oxide + thioredoxin -> peptide-L-methionine + thioredoxin disulfide + H2O (stereospecific reduction of protein-bound methionine (S)-sulfoxide residues, the enzyme is involved in repair of oxidized proteins by reducing oxidized methionine residues, which is required for resistance to hydrogen peroxide and other reactive oxygen species, and for adherence to host cell surfaces); Mycoplasma genitalium [Dhandayuthapani 2001]
- peptide-L-methionine-(S)-S-oxide + thioredoxin -> peptide-L-methionine + thioredoxin disulfide + H2O (stereospecific reduction, MsrA is essential for protein repair and protection against oxidative damage); Dickeya chrysanthemi, Escherichia coli [Beraud 2002]
- peptide-L-methionine-(S)-S-oxide + thioredoxin -> peptide-L-methionine + thioredoxin disulfide + H2O (stereospecific reduction, the enzyme is involved in repair of oxidized proteins); Homo sapiens [Hansel 2002]
- peptide-L-methionine-(S)-S-oxide + thioredoxin -> peptide-L-methionine + thioredoxin disulfide + H2O (substrate in vivo is e.g. the small heat shock protein Hsp-21 which loses its chaperone-like activity upon methionine oxidation); Arabidopsis thaliana [Moskovitz 2005b]
- peptide-L-methionine-(S)-S-oxide + thioredoxin -> peptide-L-methionine + thioredoxin disulfide + H2O (substrate is oxidized A-type potassium channel ShC/B whose activity strongly depends on the oxidative state of a methionine residue in the N-terminal part of the polypeptide); Homo sapiens [Kuschel 1999]
- peptide-L-methionine-(S)-S-oxide + thioredoxin -> peptide-L-methionine + thioredoxin disulfide + H2O (substrate is oxidized ribosomal L12 protein, stereospecific reduction); Escherichia coli, Escherichia coli Z19 [Brot 1981]
- peptide-L-methionine-(S)-S-oxide + thioredoxin -> peptide-L-methionine + thioredoxin disulfide + H2O (the enzyme protects the epidermis cells against irradiation and oxidative damages, overview); Homo sapiens [Ogawa 2006]
- protein-L-methionine (S)-S-oxide + thioredoxin -> protein-L-methionine + thioredoxin disulfide + H2O (Met sulfoxide residues in Met-rich proteins can be reduced by MsrA and MsrB); Mus musculus [Le 2008]
- protein-L-methionine (S)-sulfoxide + thioredoxin -> protein-L-methionine + thioredoxin disulfide + H2O (MsrA and the soluble isozyme MsrA1 are specific for the S-form, the membrane-associated isozyme reduces both R- and S-stereoisomers of methionine sulfoxide, N-acetylmethionine sulfoxide, and D-Ala-Met-enkephalin); Escherichia coli [Spector 2003]
- protein-L-methionine (S)-sulfoxide + thioredoxin -> protein-L-methionine + thioredoxin disulfide + H2O (MsrA is specific for the S-form, enzyme provides protection against oxidative damage by reactive oxygen species and has a repair function for oxidized protein methionine residues); Rattus norvegicus [Vougier 2003]
- protein-L-methionine (S)-sulfoxide + thioredoxin -> protein-L-methionine + thioredoxin disulfide + H2O (enzyme provides protection against oxidative damage by reactive oxygen species and has a repair function for oxidized protein methionine residues); Brucella anthropi, Arabidopsis thaliana [Tamburro 2004, Romero 2004]
- ribosomal protein L12-L-methionine (S)-sulfoxide + thioredoxin -> ribosomal protein L12-L-methionine + thioredoxin disulfide + H2O; Escherichia coli [Weissbach 2002]
- sulindac + thioredoxin -> sulindac sulfide + thioredoxin disulfide (activation of a methionine sulfoxide-containing prodrug, activity with membrane-bound enzyme form Mem-R,S-Msr and MsrA; product: activated drug which inhibits cyclooxygenase 1 and 2 and exhibiting anti-inflammatory activity); Escherichia coli [Weissbach 2005]
- sulindac + thioredoxin -> sulindac sulfide + thioredoxin disulfide (activation of a methionine sulfoxide-containing prodrug, activity with membrane-bound enzyme form Mem-R,S-Msr; product: activated drug which inhibits cyclooxygenase 1 and 2 and exhibiting anti-inflammatory activity); Bos taurus [Weissbach 2005]
- sulindac + thioredoxin -> sulindac sulfide + thioredoxin disulfide + H2O; Bos taurus [Etienne 2003]
- sulindac + thioredoxin -> sulindac sulfide + thioredoxin disulfide + H2O (activation of the antiinflammatory drug with anti-tumorigenic activity, which acts via inhibition of cyclooxygenases 1 and 2); Escherichia coli [Etienne 2003]
- Tyr-Gly-Gly-Phe-L-methionine-(S)-S-oxide + thioredoxin -> Tyr-Gly-Gly-Phe-L-methionine + thioredoxin disulfide + H2O (oxidized Met-enkephalin); Escherichia coli, Escherichia coli Z19 [Brot 1981]

Substrates and products:
- MsrA can reduce methionine sulfoxide via both the thioredoxin/thioredoxin reductase (Trx/TrxR) and mycoredoxin 1/mycothione reductase/mycothiol (Mrx1/Mtr/MSH) pathways. Mrx1 reduces the sulfenic acid intermediate via the formation of an S-mycothiolated MsrA intermediate which is then recycled by mycoredoxin and a second molecule of mycothiol, similarly to the glutathione/glutaredoxin/glutathione reductase system. Trx reduces the Cys204-Cys213 disulfide bond in MsrA produced during methionine sulfoxide reduction via the formation of a transient intermolecular disulfide bond between Trx and MsrA; Corynebacterium glutamicum, Corynebacterium glutamicum DSM 20300 [Si 2015]
- MsrA is specific for the S-form of the substrate; Escherichia coli [Weissbach 2002]
- MsrA oxidation mechanism follows three consecutive, pH dependent steps, corresponding to the oxidation of tyrosine, tryptophan and histidine amino acid residues; Escherichia coli [Enache 2013]
- MsrA repairs methionine oxidized alpha-crystallin and restores the chaperone activity of alpha-crystallin lost upon methionine oxidation, Met-68 of alphabeta-crystallin is oxidized to protein methionine sulfoxide in the actual lens; Homo sapiens, Mus musculus [Brennan 2009]
- MsrA utilizes two times more NADPH for the reduction of S-methyl p-tolyl sulfoxide when thioredoxin TrxA is included in the assays as compared to TrxC; Salmonella enterica [Dixit 2017]
- dunring the regeneration mechanism of MsrA by glutaredoxin, the catalytic Cys16 attacks the sulfoxide moiety of the substrate to form a sulfenic acid intermediate with the concomitant release of the product methionine. The catalytic Cys16 sulfenic acid is then attacked by glutaredoxin, leading to the formation of a complex through a mixed disulfide bond, which is reduced by glutathione, leading to MsrA regeneration; Alkaliphilus oremlandii, Alkaliphilus oremlandii OhILAs [Kim 2015]
- enzyme acts on free and protein-bound methionine; Staphylococcus aureus, Mycoplasma genitalium, Sinorhizobium meliloti, Bacillus subtilis, Escherichia coli, Mycolicibacterium smegmatis, Neisseria meningitidis, Mycobacterium tuberculosis, Helicobacter pylori, Dickeya chrysanthemi, Vibrio cholerae serotype O1, Aggregatibacter actinomycetemcomitans [Ezraty 2005]
- enzyme catalyzes two reductase steps. In the presence of thioredoxin, the overall rate-limiting step is associated with the thioredoxin-recycling process, and MsrA accumulates under Cys51 sulfenic acid state. Formation of the second mol of Ac-L-Met-NHMe is rate-limiting in the absence of thioredoxin; Escherichia coli [Kriznik 2014]
- enzyme converts free and protein-bound methionine; Caenorhabditis elegans [Lee 2005]
- enzyme reduces oxidized methionine residues of the alpha-1-proteinase inhibitor, calmodulin, and thrombomodulin, which become reversibly inactivated upon oxidation; Homo sapiens [Weissbach 2005]
- enzyme reduces oxidized methionine residues of the shaker potassium channel, which becomes reversibly inactivated upon oxidation; Drosophila melanogaster [Weissbach 2005]
- no activity with glutathione; Trypanosoma cruzi, Trypanosoma cruzi Dm28c [Arias 2020]
- no oxidation or reduction of L-methionine in 14-3-3 zeta/delta protein, actin, alpha-crystallin A, alpha-crystallin B, apolipoprotein A, glutamine synthetase, peroxiredoxin 6, and thioredoxin; Mus musculus [Lim 2013]
- role of subcellular localization in structure-function relationship of the isozymes, overview; Mus musculus [Kim 2005]
- substrate specificities of enzymes, the reduction step is rate-determining; Neisseria meningitidis [Boschi-Muller 2005]
- substrate specificity; Escherichia coli, Saccharomyces cerevisiae [Moskovitz 2000]
- substrate specificity and activity of MsrB/PilB in comparison to MsrA, overview; Neisseria gonorrhoeae [Weissbach 2005]
- substrate specificity of MsrA activity, diverse substrates, overview; Neisseria meningitidis [Olry 2002]
- substrate specificity of enzyme forms with S-form of free and protein-bound methionine sulfoxide, overview; Escherichia coli [Etienne 2003]
- substrate specificity of the different enzyme forms, overview, the membrane-bound enzyme form Mem-R,S-Msr also utilizes the R-isomer of methionine sulfoxide as substrate, enzyme reduces oxidized methionine residues of the ribosomal protein L12, which becomes reversibly inactivated and forms monomers instead of dimers upon oxidation; Escherichia coli [Weissbach 2005]
- the PilB protein of Neisseria meningitidis contains a MsrA domain and a MsrB domain; Neisseria meningitidis [Boschi-Muller 2008]
- the bifunctional enzyme catalyzes both reactions of MsrB or PilB, EC 1.8.4.12, and of MsrA or PilA, EC 1.8.4.11, the catalytic sites for the two different activities are localized separately on the enzyme molecule, overview; Neisseria gonorrhoeae, Neisseria gonorrhoeae MS11A, Neisseria gonorrhoeae MS11 [Wizemann 1996, Skaar 2002]
- the enzyme also exhibits MsrB activity utilizing L-methionine (R)-sulfoxide as substrate; Helicobacter pylori [Alamuri 2004]
- the enzyme fulfills both MetO reduction and protein deglutathionylation functions and is also capable of regenerating poplar peroxiredoxin IIB; Gracilaria gracilis [Couturier 2012]
- the enzyme is unable to reduce insulin disulfides; Gracilaria gracilis [Couturier 2012]
- the enzymes utilize free and protein-bound L-methionine and N-acetyl-L-methionine as substrates; Escherichia coli [Spector 2003]
- the reduction step is rate-determining; Bacillus subtilis, Escherichia coli, Xanthomonas campestris [Boschi-Muller 2005]
- the tandem domains of PilB also posesses MsrB activity utilizing L-methionine (R)-sulfoxide as substrate, the MsrB domain alone does not utilize the S-isomer; Neisseria gonorrhoeae [Lowther 2002]
- (S)-methyl 4-tolyl sulfoxide + thioredoxin -> ?; Saccharomyces cerevisiae [Moskovitz 2000]
- (S)-methyl 4-tolyl sulfoxide + thioredoxin -> ? (FMsr is specific for the S-isomer); Escherichia coli [Moskovitz 2000]
- ac-L-Lys-L-Asn-L-Met(O)-L-Asp-L-Lys-dinitrophenol + dithiothreitol -> ac-L-Lys-L-Asn-L-Met-L-Asp-L-Lys-dinitrophenol + dithiothreitol disulfide + H2O; Aspergillus nidulans [Zhu 2016]
- ac-L-Lys-L-Asp-L-Met(O)-L-Asn-L-Lys-dinitrophenol + dithiothreitol -> ac-L-Lys-L-Asp-L-Met-L-Asn-L-Lys-dinitrophenol + dithiothreitol disulfide + H2O; Aspergillus nidulans [Zhu 2016]
- ac-L-Lys-L-Asp-L-Met(O)-L-Asp-L-Lys-dinitrophenol + dithiothreitol -> ac-L-Lys-L-Asp-L-Met-L-Asp-L-Lys-dinitrophenol + dithiothreitol disulfide + H2O; Aspergillus nidulans [Zhu 2016]
- ac-L-Lys-L-Phe-L-Met(O)-L-Lys-L-Lys-dinitrophenol + dithiothreitol -> ac-L-Lys-L-Phe-L-Met-L-Lys-L-Lys-dinitrophenol + dithiothreitol disulfide + H2O; Aspergillus nidulans [Zhu 2016]

References:
[Grimaud 2001] Grimaud, R.; Ezraty, B.; Mitchell, J.K.; Lafitte, D.; Briand, C.; Derrick, P.J.; Barras, F. Repair of oxidized proteins: identification of a new methionine sulfoxide reductase (2001), J. Biol. Chem., 276, 48915-48920.
[Moskovitz 2001] Moskovitz, J.; Bar-Noy, S.; Williams, W.M.; Requena, J.; Berlett, B.S.; Stadtman, E.R. Methionine sulfoxide reductase (MsrA) is a regulator of antioxidant defense and lifespan in mammals (2001), Proc. Natl. Acad. Sci. USA, 98, 12920-12925.
[Brot 1981] Brot, N.; Weissbach, L.; Werth, J.; Weissbach, H. Enzymatic reduction of protein-bound methionine sulfoxide (1981), Proc. Natl. Acad. Sci. USA, 78, 2155-2158.
[Wizemann 1996] Wizemann, T.M.; Moskovitz, J.; Pearce, B.J.; Cundell, D.; Arvidson, C.G.; So, M.; Weissbach, H.; Brot, N.; Masure, H.R. Peptide methionine-sulfoxide reductase contributes to the maintenance of adhesions in three major pathogens (1996), Proc. Natl. Acad. Sci. USA, 93, 7985-7990.
[Moskovitz 2000] Moskovitz, J.; Poston, J.M.; Berlett, B.S.; Nosworthy, N.J.; Szczepanowski, R.; Stadtman, E.R. Identification and characterization of a putative active site for peptide methionine sulfoxide reductase (MsrA) and its substrate stereospecificity (2000), J. Biol. Chem., 275, 14167-14172.
[St.John 2001] St.John, G.; Brot, N.; Ruan, J.; Erdjument-Bromage, H.; Tempst, P.; Weissbach, H.; Nathan, C. Peptide methionine sulfoxide reductase from Escherichia coli and Mycobacterium tuberculosis protects bacteria against oxidative damage from reactive nitrogen intermediates (2001), Proc. Natl. Acad. Sci. USA, 98, 9901-9906.
[Dhandayuthapani 2001] Dhandayuthapani, S.; Blaylock, M.W.; Bebear, C.M.; Rasmussen, W.G.; Baseman, J.B. Peptide methionine sulfoxide reductase (MsrA) is a virulence determinant in Mycoplasma genitalium (2001), J. Bacteriol., 183, 5645-5650.
[Olry 2002] Olry, A.; Boschi-Muller, S.; Marraud, M.; Sanglier-Cianferani, S.; Van Dorsselear, A.; Branlant, G. Characterization of the methionine sulfoxide reductase activities of PILB, a probable virulence factor from Neisseria meningitidis (2002), J. Biol. Chem., 277, 12016-12022.
[Hansel 2002] Hansel, A.; Kuschel, L.; Hehl, S.; Lemke, C.; Agricola, H.J.; Hoshi, T.; Heinemann, S.H. Mitochondrial targeting of the human peptide methionine sulfoxide reductase (MSRA), an enzyme involved in the repair of oxidized proteins (2002), FASEB J., 16, 911-913.
[Weissbach 2002] Weissbach, H.; Etienne, F.; Hoshi, T.; Heinemann, S.H.; Lowther, W.T.; Matthews, B.; St John, G.; Nathan, C.; Brot, N. Peptide methionine sulfoxide reductase: structure, mechanism of action, and biological function (2002), Arch. Biochem. Biophys., 397, 172-178.
[Lee 2005] Lee, B.C.; Lee, Y.K.; Lee, H.J.; Stadtman, E.R.; Lee, K.H.; Chung, N. Cloning and characterization of antioxidant enzyme methionine sulfoxide-S-reductase from Caenorhabditis elegans (2005), Arch. Biochem. Biophys., 434, 275-281.
[Spector 2003] Spector, D.; Etienne, F.; Brot, N.; Weissbach, H. New membrane-associated and soluble peptide methionine sulfoxide reductases in Escherichia coli (2003), Biochem. Biophys. Res. Commun., 302, 284-289.
[Etienne 2003] Etienne, F.; Resnick, L.; Sagher, D.; Brot, N.; Weissbach, H. Reduction of Sulindac to its active metabolite, sulindac sulfide: assay and role of the methionine sulfoxide reductase system (2003), Biochem. Biophys. Res. Commun., 312, 1005-1010.
[Vougier 2003] Vougier, S.; Mary, J.; Friguet, B. Subcellular localization of methionine sulphoxide reductase A (MsrA): evidence for mitochondrial and cytosolic isoforms in rat liver cells (2003), Biochem. J., 373, 531-537.
[Weissbach 2005] Weissbach, H.; Resnick, L.; Brot, N. Methionine sulfoxide reductases: history and cellular role in protecting against oxidative damage (2005), Biochim. Biophys. Acta, 1703, 203-212.
[Moskovitz 2005a] Moskovitz, J. Methionine sulfoxide reductases: ubiquitous enzymes involved in antioxidant defense, protein regulation, and prevention of aging-associated diseases (2005), Biochim. Biophys. Acta, 1703, 213-219.
[Ezraty 2005] Ezraty, B.; Aussel, L.; Barras, F. Methionine sulfoxide reductases in prokaryotes (2005), Biochim. Biophys. Acta, 1703, 221-229.
[Boschi-Muller 2005] Boschi-Muller, S.; Olry, A.; Antoine, M.; Branlant, G. The enzymology and biochemistry of methionine sulfoxide reductases (2005), Biochim. Biophys. Acta, 1703, 231-238.
[Petropoulos 2005] Petropoulos, I.; Friguet, B. Protein maintenance in aging and replicative senescence: a role for the peptide methionine sulfoxide reductases (2005), Biochim. Biophys. Acta, 1703, 261-266.
[Tamburro 2004] Tamburro, A.; Robuffo, I.; Heipieper, H.J.; Allocati, N.; Rotilio, D.; Di Ilio, C.; Favaloro, B. Expression of glutathione S-transferase and peptide methionine sulphoxide reductase in Ochrobactrum anthropi is correlated to the production of reactive oxygen species caused by aromatic substrates (2004), FEMS Microbiol. Lett., 241, 151-156.
[Taylor 2003] Taylor, A.B.; Benglis, D.M., Jr.; Dhandayuthapani, S.; Hart, P.J. Structure of Mycobacterium tuberculosis methionine sulfoxide reductase A in complex with protein-bound methionine (2003), J. Bacteriol., 185, 4119-4126.
[Singh 2003] Singh, V.K.; Moskovitz, J. Multiple methionine sulfoxide reductase genes in Staphylococcus aureus: expression of activity and roles in tolerance of oxidative stress (2003), Microbiology, 149, 2739-2747.
[Stadtman 2002] Stadtman, E.R.; Moskovitz, J.; Berlett, B.S.; Levine, R.L. Cyclic axidation and reduction of protein methionine residues is an important antioxidant mechanism (2002), Mol. Cell. Biochem., 2347235, 3-9.
[Alamuri 2004] Alamuri, P.; Maier, R.J. Methionine sulphoxide reductase is an important antioxidant enzyme in the gastric pathogen Helicobacter pylori (2004), Mol. Microbiol., 53, 1397-1406.
[Lowther 2002] Lowther, W.T.; Weissbach, H.; Etienne, F.; Brot, N.; Matthews, B.W. The mirrored methionine sulfoxide reductases of Neisseria gonorrhoeae pilB (2002), Nat. Struct. Biol., 9, 348-352.
[Gustavsson 2002] Gustavsson, N.; Kokke, B.P.; Harndahl, U.; Silow, M.; Bechtold, U.; Poghosyan, Z.; Murphy, D.; Boelens, W.C.; Sundby, C. A peptide methionine sulfoxide reductase highly expressed in photosynthetic tissue in Arabidopsis thaliana can protect the chaperone-like activity of a chloroplast-localized small heat shock protein (2002), Plant J., 29, 545-553.
[Romero 2004] Romero, H.M.; Berlett, B.S.; Jensen, P.J.; Pell, E.J.; Tien, M. Investigations into the role of the plastidial peptide methionine sulfoxide reductase in response to oxidative stress in Arabidopsis (2004), Plant Physiol., 136, 3784-3794.
[Koc 2004] Koc, A.; Gasch, A.P.; Rutherford, J.C.; Kim, H.Y.; Gladyshev, V.N. Methionine sulfoxide reductase regulation of yeast lifespan reveals reactive oxygen species-dependent and -independent components of aging (2004), Proc. Natl. Acad. Sci. USA, 101, 7999-8004.
[Kantorow 2004] Kantorow, M.; Hawse, J.R.; Cowell, T.L.; Benhamed, S.; Pizarro, G.O.; Reddy, V.N.; Hejtmancik, J.F. Methionine sulfoxide reductase A is important for lens cell viability and resistance to oxidative stress (2004), Proc. Natl. Acad. Sci. USA, 101, 9654-9659.
[Tete-Favier 2000] Tete-Favier, F.; Cobessi, D.; Leonard, G.A.; Azza, S.; Talfournier, F.; Boschi-Muller, S.; Branlant, G.; Aubry, A. Crystallization and preliminary X-ray diffraction studies of the peptide methionine sulfoxide reductase from Escherichia coli (2000), Acta Crystallogr. Sect. D, 56, 1194-1197.
[Schallreuter 2006] Schallreuter, K.U.; Rubsam, K.; Chavan, B.; Zothner, C.; Gillbro, J.M.; Spencer, J.D.; Wood, J.M. Functioning methionine sulfoxide reductases A and B are present in human epidermal melanocytes in the cytosol and in the nucleus (2006), Biochem. Biophys. Res. Commun., 342, 145-152.
[Kim 2005] Kim, H.Y.; Gladyshev, V.N. Role of structural and functional elements of mouse methionine-S-sulfoxide reductase in its subcellular distribution (2005), Biochemistry, 44, 8059-8067.
[Moskovitz 2005b] Moskovitz, J. Roles of methionine suldfoxide reductases in antioxidant defense, protein regulation and survival (2005), Curr. Pharm. Des., 11, 1451-1457.
[Kuschel 1999] Kuschel, L.; Hansel, A.; Schonherr, R.; Weissbach, H.; Brot, N.; Hoshi, T.; Heinemann, S.H. Molecular cloning and functional expression of a human peptide methionine sulfoxide reductase (hMsrA) (1999), FEBS Lett., 456, 17-21.
[Hanbauer 2006] Hanbauer, I.; Moskovitz, J. The yeast cytosolic thioredoxins are involved in the regulation of methionine sulfoxide reductase A (2006), Free Radic. Biol. Med., 40, 1391-1396.
[Beraud 2002] Beraud, S.; Bersch, B.; Brutscher, B.; Gans, P.; Barras, F.; Blackledge, M. Direct structure determination using residual dipolar couplings: reaction-site conformation of methionine sulfoxide reductase in solution (2002), J. Am. Chem. Soc., 124, 13709-13715.
[Vattanaviboon 2005] Vattanaviboon, P.; Seeanukun, C.; Whangsuk, W.; Utamapongchai, S.; Mongkolsuk, S. Important role for methionine sulfoxide reductase in the oxidative stress response of Xanthomonas campestris pv. phaseoli (2005), J. Bacteriol., 187, 5831-5836.
[Ogawa 2006] Ogawa, F.; Sander, C.S.; Hansel, A.; Oehrl, W.; Kasperczyk, H.; Elsner, P.; Shimizu, K.; Heinemann, S.H.; Thiele, J.J. The repair enzyme peptide methionine-S-sulfoxide reductase is expressed in human epidermis and upregulated by UVA radiation (2006), J. Invest. Dermatol., 126, 1128-1134.
[Mintz 2002] Mintz, K.P.; Moskovitz, J.; Wu, H.; Fives-Taylor, P.M. Peptide methionine sulfoxide reductase (MsrA) is not a major virulence determinant for the oral pathogen Actinobacillus actinomycetemcomitans (2002), Microbiology, 148, 3695-3703.
[Romero 2006] Romero, H.M.; Pell, E.J.; Tien, M. Expression profile analysis and biochemical properties of the peptide methionine sulfoxide reductase A (PMSRA) gene family in Arabidopsis (2006), Plant Sci., 170, 705-714.
[Yermolaieva 2004] Yermolaieva, O.; Xu, R.; Schinstock, C.; Brot, N.; Weissbach, H.; Heinemann, S.H.; Hoshi, T. Methionine sulfoxide reductase A protects neuronal cells against brief hypoxia/reoxygenation (2004), Proc. Natl. Acad. Sci. USA, 101, 1159-1164.
[Moskovitz 1998] Moskovitz, J.; Flescher, E.; Berlett, B.S.; Azare, J.; Poston, J.M.; Stadtman, E.R. Overexpression of peptide-methionine sulfoxide reductase in Saccharomyces cerevisiae and human T cells provides them with high resistance to oxidative stress (1998), Proc. Natl. Acad. Sci. USA, 95, 14071-14075.
[El Hassouni 1999] El Hassouni, M.; Chambost, J.P.; Expert, D.; Van Gijsegem, F.; Barras, F. The minimal gene set member msrA, encoding peptide methionine sulfoxide reductase, is a virulence determinant of the plant pathogen Erwinia chrysanthemi (1999), Proc. Natl. Acad. Sci. USA, 96, 887-892.
[Skaar 2002] Skaar, E.P.; Tobiason, D.M.; Quick, J.; Judd, R.C.; Weissbach, H.; Etienne, F.; Brot, N.; Seifert, H.S. The outer membrane localization of the Neisseria gonorrhoeae MsrA/B is involved in survival against reactive oxygen species (2002), Proc. Natl. Acad. Sci. USA, 99, 10108-10113.
[Boschi-Muller 2008] Boschi-Muller, S.; Gand, A.; Branlant, G. The methionine sulfoxide reductases: Catalysis and substrate specificities (2008), Arch. Biochem. Biophys., 474, 266-273.
[Roesijadi 2007] Roesijadi, G.; Rezvankhah, S.; Binninger, D.M.; Weissbach, H. Ecdysone induction of MsrA protects against oxidative stress in Drosophila (2007), Biochem. Biophys. Res. Commun., 354, 511-516.
[Le 2008] Le, D.T.; Liang, X.; Fomenko, D.E.; Raza, A.S.; Chong, C.K.; Carlson, B.A.; Hatfield, D.L.; Gladyshev, V.N. Analysis of methionine/selenomethionine oxidation and methionine sulfoxide reductase function using methionine-rich proteins and antibodies against their oxidized forms (2008), Biochemistry, 47, 6685-6694.
[Liu 2008] Liu, F.; Hindupur, J.; Nguyen, J.L.; Ruf, K.J.; Zhu, J.; Schieler, J.L.; Bonham, C.C.; Wood, K.V.; Davisson, V.J.; Rochet, J.C. Methionine sulfoxide reductase A protects dopaminergic cells from Parkinsons disease-related insults (2008), Free Radic. Biol. Med., 45, 242-255.
[Atack 2008] Atack, J.M.; Kelly, D.J. Contribution of the stereospecific methionine sulphoxide reductases MsrA and MsrB to oxidative and nitrosative stress resistance in the food-borne pathogen Campylobacter jejuni (2008), Microbiology, 154, 2219-2230.
[Brennan 2009] Brennan, L.A.; Lee, W.; Giblin, F.J.; David, L.L.; Kantorow, M. Methionine sulfoxide reductase A (MsrA) restores alpha-crystallin chaperone activity lost upon methionine oxidation (2009), Biochim. Biophys. Acta, 1790, 1665-1672.
[Salmon 2009] Salmon, A.B.; Perez, V.I.; Bokov, A.; Jernigan, A.; Kim, G.; Zhao, H.; Levine, R.L.; Richardson, A. Lack of methionine sulfoxide reductase A in mice increases sensitivity to oxidative stress but does not diminish life span (2009), FASEB J., 23, 3601-3608.
[Pascual 2009] Pascual, I.; Larrayoz, I.M.; Rodriguez, I.R. Retinoic acid regulates the human methionine sulfoxide reductase A (MSRA) gene via two distinct promoters (2009), Genomics, 93, 62-71.
[Kwak 2010] Kwak, G.H.; Choi, S.H.; Kim, H.Y. Dimethyl sulfoxide elevates hydrogen peroxide-mediated cell death in Saccharomyces cerevisiae by inhibiting the antioxidant function of methionine sulfoxide reductase A (2010), BMB Rep., 43, 622-628.
[Kwak 2012] Kwak, G.H.; Hwang, K.Y.; Kim, H.Y. Analyses of methionine sulfoxide reductase activities towards free and peptidyl methionine sulfoxides (2012), Arch. Biochem. Biophys., 527, 1-5.
[Dokainish 2013] Dokainish, H.M.; Gauld, J.W. A molecular dynamics and quantum mechanics/molecular mechanics study of the catalytic reductase mechanism of methionine sulfoxide reductase A: formation and reduction of a sulfenic acid (2013), Biochemistry, 52, 1814-1827.
[Couturier 2012] Couturier, J.; Vignols, F.; Jacquot, J.P.; Rouhier, N. Glutathione- and glutaredoxin-dependent reduction of methionine sulfoxide reductase A (2012), FEBS Lett., 586, 3894-3899.
[Lim 2013] Lim, J.C.; Kim, G.; Levine, R.L. Stereospecific oxidation of calmodulin by methionine sulfoxide reductase A (2013), Free Radic. Biol. Med., 61C, 257-264.
[Lim 2012] Lim, J.C.; Gruschus, J.M.; Ghesquiere, B.; Kim, G.; Piszczek, G.; Tjandra, N.; Levine, R.L. Characterization and solution structure of mouse myristoylated methionine sulfoxide reductase A (2012), J. Biol. Chem., 287, 25589-25595.
[Jia 2011] Jia, P.; Zhang, C.; Jia, Y.; Webster, K.A.; Huang, X.; Kochegarov, A.A.; Lemanski, S.L.; Lemanski, L.F. Identification of a truncated form of methionine sulfoxide reductase A expressed in mouse embryonic stem cells (2011), J. Biomed. Sci., 18, 46.
[Lim 2011] Lim, J.C.; You, Z.; Kim, G.; Levine, R.L. Methionine sulfoxide reductase A is a stereospecific methionine oxidase (2011), Proc. Natl. Acad. Sci. USA, 108, 10472-10477.
[Dai 2012] Dai, C.; Han, W.; Wang, M.H. Two highly homologous methionine sulfoxide reductase A from tomato (Solanum lycopersicum), exhibit distinct catalytic properties (2012), Protein J., 31, 285-292.
[Liu 2013] Liu, L.; Wang, M.H. Expression and biological properties of a novel methionine sulfoxide reductase A in tobacco (Nicotiana tabacum) (2013), Protein J., 32, 266-274.
[Si 2015] Si, M.; Zhang, L.; Chaudhry, M.T.; Ding, W.; Xu, Y.; Chen, C.; Akbar, A.; Shen, X.; Liu, S.J. Corynebacterium glutamicum methionine sulfoxide reductase A uses both mycoredoxin and thioredoxin for regeneration and oxidative stress resistance (2015), Appl. Environ. Microbiol., 81, 2781-2796 .
[Kriznik 2014] Kriznik, A.; Boschi-Muller, S.; Branlant, G. Kinetic evidence that methionine sulfoxide reductase A can reveal its oxidase activity in the presence of thioredoxin (2014), Arch. Biochem. Biophys., 548, 54-59 .
[Kim 2015] Kim, M.J.; Jeong, J.; Jeong, J.; Hwang, K.Y.; Lee, K.J.; Kim, H.Y. Mechanism of 1-Cys type methionine sulfoxide reductase A regeneration by glutaredoxin (2015), Biochem. Biophys. Res. Commun., 457, 567-571 .
[Enache 2013] Enache, T.; Oliveira-Brett, A. Peptide methionine sulfoxide reductase A (MsrA) Direct electrochemical oxidation on carbon electrodes (2013), Bioelectrochemistry, 89, 11-18 .
[Zhu 2016] Zhu, Q.; El-Mergawy, R.G.; Zhou, Y.; Chen, C.; Heinemann, S.H.; Schoenherr, R.; Robaa, D.; Sippl, W.; Scriba, G.K. Stereospecific capillary electrophoresis assays using pentapeptide substrates for the study of Aspergillus nidulans methionine sulfoxide reductase A and mutant enzymes (2016), Electrophoresis, 37, 2083-2090 .
[Dixit 2017] Dixit, S.K.; Hota, D.P.; Rajan, P.; Mishra, P.K.; Goswami, T.K.; Mahawar, M. Salmonella Typhimurium methionine sulfoxide reductase A (MsrA) prefers TrxA in repairing methionine sulfoxide (2017), Prep. Biochem. Biotechnol., 47, 137-142 .
[Arias 2020] Arias, D.G.; Cabeza, M.S.; Echarren, M.L.; Faral-Tello, P.; Iglesias, A.A.; Robello, C.; Guerrero, S.A. On the functionality of a methionine sulfoxide reductase B from Trypanosoma cruzi (2020), Free Radic. Biol. Med., 158, 96-114 .